# [histone H3]-lysine4 N-dimethyltransferase
EC 2.1.1.370
Class: Transferases > Transferring one-carbon groups > Methyltransferases
Systematic name: S-adenosyl-L-methionine:[histone H3]-L-lysine4 N6-dimethyltransferase
Also called: NSD3 (gene name)

Reaction
- 2 S-adenosyl-L-methionine + a [histone H3]-L-lysine4 = 2 S-adenosyl-L-homocysteine + a [histone H3]-N6,N6-dimethyl-L-lysine4 (overall reaction)
- (1a) S-adenosyl-L-methionine + a [histone H3]-L-lysine4 = S-adenosyl-L-homocysteine + a [histone H3]-N6-methyl-L-lysine4
- (1b) S-adenosyl-L-methionine + a [histone H3]-N6-methyl-L-lysine4 = S-adenosyl-L-homocysteine + a [histone H3]-N6,N6-dimethyl-L-lysine4

Reactions in KEGG
- Protein lysine + S-Adenosyl-L-methionine <=> Protein N6-methyl-L-lysine + S-Adenosyl-L-homocysteine (R03875)
- S-Adenosyl-L-methionine + Protein N6-methyl-L-lysine <=> S-Adenosyl-L-homocysteine + Protein N6,N6-dimethyl-L-lysine (R04866)

Substrates
- S-adenosyl-L-methionine; [histone H3]-L-lysine4; [histone H3]-N6-methyl-L-lysine4

Products
- S-adenosyl-L-homocysteine; [histone H3]-N6,N6-dimethyl-L-lysine4; [histone H3]-N6-methyl-L-lysine4

Pathways
- Lysine degradation (map00310)
- Metabolic pathways (map01100)

Comment
- This entry describes enzymes that successively methylate the L-lysine4 residue of histone H3 (H3K4) twice, ultimately generating a dimethylated form. These modifications influence the binding of chromatin-associated proteins. The human NSD3 protein also catalyses the activity of EC 2.1.1.hq, [histone H3]-lysine27 N-dimethyltransferase. cf. EC 2.1.1.364, [histone H3]-lysine4 N-methyltransferase, and EC 2.1.1.354, [histone H3]-lysine4 N-trimethyltransferase.

Orthologs
- [histone H3]-lysine4 N-dimethyltransferase / [histone H3]-lysine27 N-dimethyltransferase (WHSC1L1, NSD3, K11425): human NSD3

History
- EC 2.1.1.370 created 2020.

References
- Kim SM et al. Characterization of a novel WHSC1-associated SET domain protein with H3K4 and H3K27 methyltransferase activity. Biochem Biophys Res Commun 345:318-23 (2006) PMID:16682010
